Target: FOXO4
Organism: Homo sapiens
Identifier: P98177
Protein name: Forkhead box protein O4

Regulation collected from pathway and interaction resources:
AKT1 (RAC-alpha serine/threonine-protein kinase) activates (majority of sources) or inhibits FOXO4 [ACSN, BEL-Large-Corpus, BioGRID, Cui2007, ELM, HINT, HPRD, HPRD-phos, InnateDB, NCI-PID, PhosphoPoint, PhosphoSite, Reactome, SIGNOR, SPIKE, Wang, dbPTM, iPTMnet, phosphoELM; PMID 10217147, 11463845, 11756412, 16680151, 17646672, 17680028, 19216069, 20214616, 20398329, 20452955, 9829964, 16272144, 14690436, 15688030, 11313479, 11689711, 19664994, 11896584, 15538382, 10102273, 11864996, 21620960, 21798082, 17522590, 18988627, 23180781, 23331499, 10518537]
AKT2 (RAC-beta serine/threonine-protein kinase) inhibits FOXO4 [ACSN, HPRD, HPRD-phos, PhosphoPoint, PhosphoSite, Reactome, SIGNOR, iPTMnet, phosphoELM; PMID 10217147, 11463845, 11756412, 16680151, 17646672, 17680028, 19216069, 20214616, 20398329, 20452955, 9829964, 11313479, 19664994, 11896584, 15538382, 16272144, 21620960]
AKT3 (RAC-gamma serine/threonine-protein kinase) inhibits FOXO4 [ACSN, KEGG, Reactome; PMID 10217147, 11463845, 11756412, 16680151, 17646672, 17680028, 19216069, 20214616, 20398329, 20452955, 9829964]
MAPK8 (Mitogen-activated protein kinase 8) activates FOXO4 [BEL-Large-Corpus, HPRD, NCI-PID, NetworKIN, PhosphoNetworks, PhosphoSite, SIGNOR, SPIKE, Wang, iPTMnet, phosphoELM; PMID 11689711, 15538382, 17570479, 15212693]
MAPK9 (Mitogen-activated protein kinase 9) activates FOXO4 [HPRD, NCI-PID, PhosphoNetworks, PhosphoSite, Wang, iPTMnet, phosphoELM; PMID 11689711, 15538382, 20959475]
MDM2 (E3 ubiquitin-protein ligase Mdm2) inhibits FOXO4 [BioGRID, HINT, SIGNOR, SPIKE; PMID 21525355, 18665269, 20874444]
SIRT1 (NAD-dependent protein deacetylase sirtuin-1) activates FOXO4 [SIGNOR, SPIKE, SignaLink3; PMID 15126506, 10102273, 23331499]
CREB1 (Cyclic AMP-responsive element-binding protein 1) activates (majority of sources) or inhibits FOXO4 [SIGNOR, SignaLink3; PMID 15126506, 23331499]
CREBBP (Histone lysine acetyltransferase CREBBP) inhibits FOXO4 [HPRD, SPIKE, Wang; PMID 10973497, 15126506]
CSNK1A1 (Casein kinase I isoform alpha) inhibits FOXO4 [PhosphoSite, SIGNOR, Sparser; PMID 28945225, 19188143]
CTNNB1 (Catenin beta-1) activates FOXO4 [BioGRID, HPRD, SPIKE, Wang; PMID 15905404, 17254970]
RALA (Ras-related protein Ral-A) activates FOXO4 [REACH, SIGNOR; PMID 11689711, 33396222]
STK4 (Serine/threonine-protein kinase 4) activates FOXO4 [SIGNOR, Sparser; PMID 21106439, 18394876]
CDK2 (Cyclin-dependent kinase 2) inhibits FOXO4 [SIGNOR; PMID 19188143]
DYRK1A (Dual specificity tyrosine-phosphorylation-regulated kinase 1A) inhibits FOXO4 [SIGNOR; PMID 19188143]
MAPK10 (Mitogen-activated protein kinase 10) activates FOXO4 [NCI-PID, Wang; PMID 15538382]
PRKAA1 (5'-AMP-activated protein kinase catalytic subunit alpha-1) activates FOXO4 [SIGNOR; PMID 17900900]
PRKAA1+PRKAA2+PRKAB1+PRKAB2+PRKAG1+PRKAG2+PRKAG3 complex activates FOXO4 [SIGNOR; PMID 17900900]
TSC22D3 (TSC22 domain family protein 3) inhibits FOXO4 [SIGNOR; PMID 20018851]
USP7 (Ubiquitin C-terminal hydrolase 7) inhibits FOXO4 [SPIKE, Wang; PMID 16964248]
Signalling regulators without a cited paper, each inhibits FOXO4: EP300 [Wang]
Signalling regulators without a cited paper, each activates FOXO4: FOXO3 [Wang]
Signalling regulators without a cited paper, each acts on FOXO4: PDK1 [HPRD, PhosphoSite, phosphoELM]
FOXS1 (Forkhead box protein S1) represses transcription of FOXO4 [SIGNOR; PMID 18288644]
TSC22D3 (TSC22 domain family protein 3) represses transcription of FOXO4 [TRRUST; PMID 20018851]
hsa-miR-421 targets the mRNA of FOXO4 [miRTarBase; PMID 23707940]
hsa-miR-499;hsa-miR-499-5p targets the mRNA of FOXO4 [miRTarBase; PMID 21934092]
hsa-miR-499b-5p targets the mRNA of FOXO4 [miRTarBase; PMID 21934092]
Phosphorylation at Thr32 by AKT1 [BEL-Large-Corpus, HPRD, KEA, NCI-PID, PhosphoSite, Reactome, SIGNOR, dbPTM, phosphoELM; PMID 11313479, 19664994, 16272144, 10102273, 10217147, 11864996]; AKT2 [HPRD, KEA, PhosphoSite, Reactome, SIGNOR, phosphoELM; PMID 11313479, 19664994, 16272144]
Phosphorylation at Ser197 by AKT1 [HPRD, KEA, NCI-PID, PhosphoSite, Reactome, SIGNOR, dbPTM, phosphoELM; PMID 11313479, 16272144, 10102273, 10217147, 10518537]; PDK1 [HPRD, PhosphoSite, phosphoELM]
Phosphorylation at Thr227 by MAPK8 [PhosphoSite]
Phosphorylation at Ser230 by MAPK8 [PhosphoSite]
Phosphorylation at Ser262 by AKT1 [HPRD, KEA, NCI-PID, PhosphoSite, Reactome, SIGNOR, dbPTM, phosphoELM; PMID 10217147, 11313479, 16272144, 10102273, 10518537]; PDK1 [HPRD, PhosphoSite, phosphoELM]
Phosphorylation at Ser265 by CSNK1A1 [PhosphoSite, SIGNOR, Sparser; PMID 28945225]
Phosphorylation at Ser268 by CSNK1A1 [PhosphoSite, SIGNOR, Sparser; PMID 28945225]
Phosphorylation at Thr451 by MAPK8 [BEL-Large-Corpus, HPRD, KEA, NCI-PID, PhosphoNetworks, PhosphoSite, SIGNOR, phosphoELM; PMID 11689711, 15538382, 17570479, 15212693]; MAPK9 [HPRD, KEA, NCI-PID, PhosphoNetworks, PhosphoSite, phosphoELM; PMID 11689711, 15538382]; AKT1 [HPRD, KEA, PhosphoSite, phosphoELM; PMID 11689711, 15538382]; RALA [REACH, SIGNOR; PMID 11689711, 33396222]; PDK1 [HPRD, PhosphoSite, phosphoELM]
Phosphorylation at Thr455 by MAPK8 [HPRD, KEA, NCI-PID, PhosphoNetworks, PhosphoSite, SIGNOR, phosphoELM; PMID 15538382]; MAPK9 [HPRD, KEA, NCI-PID, PhosphoNetworks, PhosphoSite, phosphoELM; PMID 15538382]; AKT1 [HPRD, KEA, PhosphoSite, phosphoELM; PMID 11689711]; RALA [SIGNOR; PMID 11689711]
Binding partners, no direction known: ESR1 [HPRD, SPIKE; PMID 11435445]; FOXG1 [HPRD, SPIKE, Wang; PMID 15084259, 18391971]; SMAD3 [HPRD, NetPath, SPIKE, Wang; PMID 15084259]; SMAD4 [CancerCellMap, HPRD, NetPath, SPIKE, Wang; PMID 15084259]; XPO1 [HPRD, InnateDB, SPIKE; PMID 11313479]; YWHAZ [HPRD, InnateDB, LMPID; PMID 16114898, 14690436]

Intercellular roles and location: intracellular
NetPath pathways: Advanced glycation end-products (AGE/RAGE); Epidermal growth factor receptor (EGFR); Receptor activator of nuclear factor kappa-B ligand (RANKL); Transforming growth factor beta (TGF-beta) receptor; Tumor necrosis factor (TNF) alpha
SignaLink pathways: Receptor tyrosine kinase